Drug: Nemvaleukin alfa (USAN/INN)
KEGG drug D12371

## Properties
Formula: C1501H2378N420O461S23
Exact mass: 34398.9123
Mol weight: 34421.03
Type: Peptide
Sequence: SKNFHLRPRD LISNINVIVL ELKGSETTFM CEYADETATI VEFLNRWITF SQSIISTLTG GSSSTKKTQL QLEHLLLDLQ MILNGINNYK NPKLTRMLTF KFYMPKKATE LKHLQCLEEE LKPLEEVLNL AQGSGGGSEL CDDDPPEIPH ATFKAMAYKE GTMLNCECKR GFRRIKSGSL YMLCTGNSSH SSWDNQCQCT SSATRNTTKQ VTPQPEEQKE RKTTEMQSPM QPVDQASLPG HCREPPPWEN EATERIYHFV VGQMVYYQCV QGYRALHRGP AESVCKMTHG KTRWTQPQLI CTG (Disulfide bridge: 31-116, 141-285, 184-242, 269-301)

## Efficacy
Antineoplastic, Immunostimulant, Biological response modifier

## Targets
IL2RA (CD25)

## Pathways of the targets
Cytokine-cytokine receptor interaction (hsa04060)
JAK-STAT signaling pathway (hsa04630)

## Classification
Target-based classification of drugs > Signaling molecules and receptors > Cytokine receptors > Interleukin receptors > IL2RA (CD25)

## Comment
Treatment of metastatic solid malignancies

## Cross-references
CAS: 2315268-27-8
PubChem: 497620784
